UBB: pathway-derived functional interactions
Reactome functional interaction network. Organism: Homo sapiens.

- UBB acts on [catalysis, inhibition, same complex, shared input] RBCK1, RBX1, RIPK1.
- UBB acts on [catalysis, shared input] UBA7.
- UBB acts on [catalysis] VPS33B.
- UBB acts on and is acted on by [activation, catalysis, same complex, shared input] NEDD4L, PCNA, POLD1, POLD2, POLD3, POLD4, RFC1, RFC2, RFC3, RFC4, RFC5, RPA1, RPA2, RPA3.
- UBB acts on and is acted on by [catalysis, same complex, shared input] BCL10, BTRC, CCNF, CUL1, DERL1, DTX3L, FBXL12, FBXL13, FBXL14, FBXL15, FBXL16, FBXL18, FBXL19, FBXL20, FBXL21P, FBXL22, FBXL3, FBXL4, FBXL5, FBXL7, FBXL8, FBXO10, FBXO11, FBXO15, FBXO17, FBXO2, FBXO21, FBXO22, FBXO27, FBXO30, FBXO31, FBXO32, FBXO4, FBXO40, FBXO41, FBXO44, FBXO6, FBXO7, FBXO9, FBXW10, FBXW11, FBXW12, FBXW2, FBXW4, FBXW5, FBXW7, FBXW8, FBXW9, HECTD2, HERC5, HERC6, HLA-A, HLTF, HUWE1, LMO7, LONRF1, MIB2, MYLIP, PRKDC, RAD18, RBBP6, RLIM, RNF114, RNF115, RNF144A, RNF144B, RNF152, RNF181, RNF19A, RNF19B, RNF213, RNF217, RPS27A, RRAGA, SELENOS, SHPRH, SIAH1, SIAH2, SKP1, SKP2, SMURF2, SPSB1, TMEM129, TRIM21, TRIM36, TRIM69, TRIP12, UBA1, UBA52, UBA6, UBC, UBE2A, UBE2B, UBE2D1, UBE2D2, UBE2D3, UBE2E1, UBE2J2, UBE2L3, UBE2N, UBE2V2, UBR2, UNKL, VCP, WSB1, ZNRF1, ZNRF2.
- UBB acts on and is acted on by [catalysis, shared input] CD14, LY96, TICAM1, TICAM2, TLR3, TLR4.
- UBB acts on and is inhibited (-) by [catalysis, inhibition, same complex, shared input] ISG15.
- UBB inhibits (-) [inhibition] IFNA1, IFNA10, IFNA14, IFNA16, IFNA17, IFNA2, IFNA21, IFNA4, IFNA5, IFNA6, IFNA7, IFNA8, IFNAR1, IFNAR2, IFNB1.
- UBB inhibits (-) and is acted on by [catalysis, inhibition, shared input] JAK1, TYK2.
- UBB is acted on by [activation, catalysis, same complex, shared input] MVB12A, MVB12B, TSG101, UBAP1, VPS28, VPS37A, VPS37B, VPS37C, VPS37D.
- UBB is acted on by [activation, catalysis] CHMP5, VPS4A, VPS4B, VTA1.
- UBB is acted on by [activation, same complex, shared input] CHMP2A, CHMP2B, CHMP3, CHMP4A, CHMP4B, CHMP4C, CHMP6, CHMP7.
- UBB is acted on by [activation] ELL, NR1H2, NR1H3, PDCD6IP, WNK1, WNK2, WNK3, WNK4.
- UBB is acted on by [catalysis, same complex, shared input] ANAPC1, ANAPC10, ANAPC11, ANAPC15, ANAPC16, ANAPC2, ANAPC4, ANAPC5, ANAPC7, APOBEC3G, AREG, ARHGEF7, AURKA, AURKB, AXIN1, BORA, BTC, BUB1B, BUB3, CBLL1, CCNB1, CCNE1, CCNE2, CCNH, CD4, CDC16, CDC20, CDC23, CDC26, CDC27, CDC42, CDH1, CDK1, CDK2, CDK7, CDKN1A, CDKN1B, CENPS, CENPX, CETN2, CFTR, CKS1B, COP1, CTNNB1, CUL4A, CUL4B, CUL5, DDB1, DDB2, DTX1, EGLN1, EGLN3, EHMT1, EHMT2, EPAS1, EPGN, EPN1, EPS15, ERBB2, ERBB3, ERBB4, ERCC2, ERCC3, ERCC6, ERCC8, EREG, ERLEC1, ERLIN1, ERLIN2, FAAP100, FAAP20, FAAP24, FANCA, FANCB, FANCC, FANCD2, FANCE, FANCF, FANCG, FANCI, FANCL, FANCM, FBXO5, FGF1, FGF10, FGF16, FGF17, FGF18, FGF19, FGF2, FGF20, FGF22, FGF23, FGF3, FGF4, FGF5, FGF6, FGF7, FGF8, FGF9, FGFR1, FGFR2, FGFR3, FGFR4, FRS2, FZR1, GRB2, GTF2H1, GTF2H2, GTF2H3, GTF2H4, GTF2H5, HBEGF, HGS, HIF1A, HIF3A, ITCH, KL, KLB, LIMD1, MAD2L1, MET, MNAT1, NEDD4, NEK2, NFKB1, NOTCH1, NRG1, NRG2, NUMB, OS9, PARD6A, PLK1, POLH, POLR2A, POLR2B, POLR2C, POLR2D, POLR2E, POLR2F, POLR2G, POLR2H, POLR2I, POLR2J, POLR2K, POLR2L, PRKN, PTPN11, PTTG1, RAD23B.
- UBB is acted on by [catalysis, same complex, shared input] RBL2, RIPK3, RNF185, RNF41, RNF5, SEL1L, SH3GL2, SH3KBP1, SKI, SKIL, SMAD2, SMAD3, SMAD4, SMAD7, SMURF1, SPRY1, SPRY2, SQSTM1, STAM, STAM2, STUB1, TGFA, TGFB1, TGFBR1, TGFBR2, TP53, UBE2C, UBE2S, UBE2T, UBE2V1, WWP1, XPC.
- UBB is acted on by [catalysis, same complex] USP5.
- UBB is acted on by [catalysis, shared input] ALPK1, ATM, AXIN2, BACH1, BRAP, BRCA1, CRY1, CRY2, CSF1, CSF1R, CSF3, CSF3R, DERL2, DTL, DTX4, DVL1, DVL2, DVL3, EPS15L1, FBXL17, FLT3, FLT3LG, FYN, FZD4, GLI1, GLI2, GLI3, H2AX, H3-4, H4C1, HCK, HECW1, HERC2, HGF, HIVEP3, HRAS, IL34, IRAK1, IRAK2, IRF3, JAK2, KAT5, KDM4A, KDM4B, KLHL12, KRAS, LGR4, LGR5, LGR6, LRP6, LYN, MAP3K14, MAP3K8, MDC1, MFN2, MRE11, NBN, NCOR1, NCOR2, NFKB2, NLRP4, NOTCH3, NRAS, NSD2, PER1, PER2, PIAS4, PTCH1, PTEN, RAD50, RB1, RELB, RNF111, RNF146, RNF168, RNF43, RNF7, RNF8, ROBO3, RSPO1, RSPO2, RSPO3, RSPO4, RUNX2, RUNX3, SESN1, SESN2, SHH, SOCS1, SOCS3, SPOP, SRC, STING1, SYK, SYVN1, TBK1, TIFA, TLE1, TLE2, TLE3, TLE4, TNIP2, TNKS, TNKS2, TOMM20, TRAF3, TRAF6, TRIM27, TRIM32, TRIM33, TRIM56, WNT3A, WWP2, XIAP, YES1, ZBP1, ZNRF3, ZSWIM8.
- UBB is acted on by [catalysis] ADAM10, ADRM1, AMFR, ARMC8, ENGASE, GID4, GID8, KBTBD7, LIG1, LIG3, MAEA, MAP3K7, MARCHF6, MIB1, MKLN1, MKRN1, MUL1, NEDD8, NGLY1, NHLRC1, OTUD7A, OTULIN, PSMA1, PSMA2, PSMA3, PSMA4, PSMA5, PSMA6, PSMA7, PSMB1, PSMB2, PSMB3, PSMB4, PSMB5, PSMB6, PSMB7, PSMC1, PSMC2, PSMC3, PSMC4, PSMC5, PSMC6, PSMD1, PSMD11, PSMD12, PSMD13, PSMD14, PSMD2, PSMD3, PSMD6, PSMD7, PSMD8, RAF1, RANBP9, RFFL, RMND5A, RMND5B, RNF103, RNF139, RNF34, RNF4, SEM1, SGK1, SGK2, SGK3, TAB1, TAB2, TAB3, TRIM13, TSC22D3, UBXN1, USP45, WDR26, XRCC1.
- UBB is acted on by [expression control] EGR1.
- UBB is functionally linked, without direction, to [catalysis, inhibition, same complex, shared input] BIRC2, BIRC3, CBL, CCDC22, CDC37, COMMD1, CUL2, CYLD, EGF, EGFR, ELOB, ELOC, HSP90AA1, RNF31, SHARPIN, TNF, TNFRSF1A, TRADD, TRAF2, USP1, VHL, WDR48.
- UBB is functionally linked, without direction, to [catalysis, inhibition, shared input] BARD1, CHUK, CUL3, KEAP1, MDM2, MDM4, NFE2L2, RCHY1, SPATA2.
- UBB is functionally linked, without direction, to [catalysis, inhibition] CUL9.
- UBB is functionally linked, without direction, to [same complex, same reaction, shared input] STAT2.
- UBB is functionally linked, without direction, to [same complex, same reaction] HLA-B.
- UBB is functionally linked, without direction, to [same complex, shared input] AAK1, ACTR2, ACTR3, AMER1, AMPH, AP2A1, AP2A2, AP2B1, AP2M1, AP2S1, APC, AQR, ARHGEF18, ARL13B, ARPC1A, ARPC2, ARPC3, ARPC4, ARPC5, ARRB1, ARRB2, BIN1, CCND1, CDC25A, CDC34, CDC6, CDC73, CETN1, CFLAR, CGN, CHD1L, CLTA, CLTB, CLTC, CLTCL1, CSNK1A1, CTR9, CTTN, DCLRE1A, DLL1, DLL4, DNAJC6, DNM2, DYNC1H1, DYNC1I1, DYNC1I2, DYNC1LI1, DYNC1LI2, DYNLL1, DYNLL2, EME1, EPN2, ERBIN, ERCC1, ERCC4, ERCC5, F11R, FAN1, FCHO1, FCHO2, FNBP1, FNBP1L, GAK, GAPVD1, GSK3B, H2BC1, H2BC11, H2BC12, H2BC13, H2BC14, H2BC15, H2BC17, H2BC3, H2BC4, H2BC5, H2BC9, HDAC6, HIP1, HIP1R, HSF1, HSP90AB1, HSPA8, IFT88, ISY1, ITGB3BP, ITSN1, JAG1, JAG2, LAMP2, LEO1, MAD2L2, MLKL, MUS81, NECAP1, NFKBIA, NOTCH2, NPLOC4, OCRL, PACSIN2, PAF1, PARD3, PARK7, PARP1, PCLAF, PCNT, PEX1, PEX10, PEX12, PEX13, PEX14, PEX2, PEX26, PEX5, PEX6, PEX7, PIK3C2A, POLI, POLK, POLN, PPIA, PPIE, PRKCZ, PRPF19, RAB5A, RELA, REPS1, REV1, REV3L, RHOA, RNF20, RNF40, RTF1, SGIP1, SKIC8, SLX1A, SLX4, SNCA, SNF8, SNX9, SPRTN, SUMO1, SUMO2, SUMO3, SYNJ1, SYNJ2, TCEA1, TRIM25, TRIP10, UBE2E3, UBE2G1.
- UBB is functionally linked, without direction, to [same complex, shared input] UBE2G2, UBE2H, UBE2K, UBE2L6, UBE2Q2, UBE2R2, UBE2W, UBE2Z, UCHL5, UFD1, USP10, USP15, USP7, USP8, USP9X, UVSSA, VPS25, VPS36, WAC, WASL, XAB2, XPA, ZFAND6, ZNF830.
- UBB is functionally linked, without direction, to [same complex] REPS2, UBE2D4, UCHL1, UCHL3.
- UBB is functionally linked, without direction, to [same reaction] HSPA1B.
- UBB is functionally linked, without direction, to [shared input] ABRAXAS1, BABAM1, BABAM2, BIRC5, BRCC3, CDT1, DDX41, DYRK2, EIF4G1, EPM2A, GMNN, GYG1, GYG2, GYS1, GYS2, HNRNPD, HSPB1, IKBKE, IREB2, JMY, LDHA, LRIG1, MAPK6, NF1, NFKBIB, NFKBIE, NGF, NGFR, NLRC5, NOTCH4, ORC1, PABPC1, PAK2, PKM, PPP1R3C, PRICKLE1, REL, SCNN1A, SCNN1B, SCNN1D, SCNN1G, SPRED1, SUFU, TANK, TP53BP1, TP73, UBA3, UBE2M, UIMC1, VLDLR.
- UBB is inhibited by (-) [inhibition, shared input] IKBKB, IKBKG, UBXN7.
- UBB is inhibited by (-) [inhibition] BAP1, CCDC8, CDKN2A, CUL7, EP300, OBSL1, PTPRK, USP18.